Participants:
- a uridine in 21S rRNA: GENERIC:11901; reactive part UMP residue (CHEBI:65315)
- S-adenosyl-L-methionine [S-adenosyl-L-methionine zwitterion]: CHEBI:59789; formula C15H23N6O5S, charge 1; SMILES C[S+](CC[C@H]([NH3+])C(=O)[O-])C[C@H]1O[C@@H](n2cnc3c(N)ncnc32)[C@H](O)[C@@H]1O
- a 2'-O-methyluridine in 21S rRNA: GENERIC:11902; reactive part 2'-O-methyluridine 5'-phosphate residue (CHEBI:74478)
- S-adenosyl-L-homocysteine [S-adenosyl-L-homocysteine zwitterion]: CHEBI:57856; formula C14H20N6O5S, charge 0; SMILES Nc1ncnc2c1ncn2[C@@H]1O[C@H](CSCC[C@H]([NH3+])C(=O)[O-])[C@@H](O)[C@H]1O
- H(+) [hydron]: CHEBI:15378; formula H, charge 1; SMILES [H+]
Reaction SMILES (left to right): *O[C@H]1[C@@H](O)[C@H](N2C=CC(=O)NC2=O)O[C@@H]1COP(*)(=O)[O-].C[S+](CC[C@H]([NH3+])C(=O)[O-])C[C@H]1O[C@@H](N2C=NC3=C2N=CN=C3N)[C@H](O)[C@@H]1O>>*O[C@H]1[C@@H](OC)[C@H](N2C=CC(=O)NC2=O)O[C@@H]1COP(*)(=O)[O-].NC1=NC=NC2=C1N=CN2[C@@H]1O[C@H](CSCC[C@H]([NH3+])C(=O)[O-])[C@@H](O)[C@H]1O.[H+]
Status: approved, chemically balanced.

Enzymes curated in Swiss-Prot (1 proteins, 1 organisms):
- Schizosaccharomyces pombe (strain 972 / ATCC 24843) (Fission yeast): mrm2, rRNA methyltransferase 2, mitochondrial (P78860; by similarity)

Literature: PMID:11867542

These participants make up RHEA:47760: a uridine in 21S rRNA + S-adenosyl-L-methionine = a 2'-O-methyluridine in 21S rRNA + S-adenosyl-L-homocysteine + H(+)
Gene Ontology function: GO:0008650 rRNA (uridine-2'-O-ribose)-methyltransferase activity
Specific form of: a uridine in rRNA + S-adenosyl-L-methionine = a 2'-O-methyluridine in rRNA + S-adenosyl-L-homocysteine + H(+) (RHEA:54152)
General form of 1 reaction(s):
- uridine(2791) in 21S rRNA + S-adenosyl-L-methionine = 2'-O-methyluridine(2791) in 21S rRNA + S-adenosyl-L-homocysteine + H(+) (RHEA:42728)
